Possible Homo sapiens genes, matched automatically to the figure's text: PTEN, KL, TK1, C2, PGR, AR, MOS, BUB1, MYT1, CD2, SMC3

Caption: Figure 3. KEGG pathway regarding the phosphatidylinositol signaling system and oocyte meiosis. (A) The diacylglycerol (DG or DAG) was produced by phospholipase C (PLC) lysing its substrates: phosphatidylinositol (PI), PI(4)P and PI(4,5)P2. The enzymes promoting the accumulation of these substrates, like PI4K (Pi4k2a), PI5K (Pikfyve), 2.7.1.149 (Pip4k2a, Pip4k2c), were upregulated in SN oocytes (red), whereas enzymes decreasing the PLC substrates like 2.7.1.137 (Pik3r1, Pik3r2, Pik3c3), 2.7.1.154 (Pik3r1, Pik3r2), 2.7.1.153 (Pik3r1, Pik3r2) were downregulated in SN oocytes (green). (B) AC, adenylate cyclase 1 (Adcy1); CPEB, cytoplasmic polyadenylation element binding protein 1 (Cpeb1); p42MAPK, mitogen-activated protein kinase 3 (Mapk3); Cdc20, cell division cycle 20 homolog; 14-3-3, tyrosine 3-monooxygenase/tryptophan 5-monooxygenase activation protein, epsilon polypeptide (Ywhae), β polypeptide (Ywhab); Securin, pituitary tumor-transforming gene 1 (Pttg1); PP2A, protein phosphatase 2, catalytic subunit, β isoform (Ppp2cb); CycE, cyclin E1 (Ccne1); and Calm, calmodulin 1 (Calm1). Upregulated genes in SN oocytes, red; downregulated genes in SN oocytes, green.
Paper: Maternal factors required for oocyte developmental competence in mice. Jun-Yu Ma, et al. Cell Cycle. 2013 Jun 15;12(12):1928-1938. PMC3735707
Pathway figure: Maternal factors required for oocyte developmental competence in mice
